Text mining of the figure suggests these Homo sapiens genes: MAS1, HLA-DMA, IDSP1, SHE, SLC13A1, MAT1A, GSC

Caption: Chemical structures and biosynthetic pathway of mugineic acid and its derivatives in graminaceous plants (modified from Kobayashi et al. 2010).66) Key molecules referred in the main text are highlighted. Blue arrows and neighboring blue letters indicate the biosynthetic reactions and their corresponding enzymes, respectively. Currently, four other members of the mugineic acid family phytosiderophores have been identified
Paper: Structural determination of mugineic acid, an iron(III)-chelating substance secreted from graminaceous plants for efficient iron uptake. Takanori KOBAYASHI, et al. Proc Jpn Acad Ser B Phys Biol Sci. 2025 Feb 10;101(2). PMC11893220, F1
Pathway figure: Chemical structures and biosynthetic pathway of mugineic acid and its derivatives in graminaceous plants (modified from Kobayashi et al
